Phosphomevalonate kinase (gene PMVK, UniProt Q15126, HMDBP01017, locus 1q22); also called PMKase, hPMK

Organism: Homo sapiens
Type: enzyme
EC: 2.7.4.2
Location: Peroxisome
General function: Involved in phosphomevalonate kinase activity
Domains: P-mevalo_kinase (PF04275)

Reactions:
reaction R03245 (experimental data)

Pathways:
Alendronate Action Pathway (SMP00095); Atorvastatin Action Pathway (SMP00131); Cerivastatin Action Pathway (SMP00111); CHILD Syndrome (SMP00387); Cholesteryl ester storage disease (SMP00508); Chondrodysplasia Punctata II, X Linked Dominant (CDPX2) (SMP00388); Desmosterolosis (SMP00386); Fluvastatin Action Pathway (SMP00119); Hyper-IgD syndrome (SMP00509); Hypercholesterolemia (SMP00209); Ibandronate Action Pathway (SMP00079); isopentenyl diphosphate biosynthesis via mevalonate pathway; Lovastatin Action Pathway (SMP00099); Lysosomal Acid Lipase Deficiency (Wolman Disease) (SMP00319); Mevalonic aciduria (SMP00510); Pamidronate Action Pathway (SMP00117); Peroxisome (map04146); Pravastatin Action Pathway (SMP00089); Risedronate Action Pathway (SMP00112); Rosuvastatin Action Pathway (SMP00092); Simvastatin Action Pathway (SMP00082); Smith-Lemli-Opitz Syndrome (SLOS) (SMP00389); Steroid Biosynthesis (SMP00023); Terpenoid backbone biosynthesis (map00900); Wolman disease (SMP00511); Zoledronate Action Pathway (SMP00107)

Associated metabolites:
(R)-Mevalonic acid-5-pyrophosphate; Mevalonic acid-5P; Adenosine triphosphate; (R)-5-Diphosphomevalonic acid; ADP

Gene Ontology:
Biological process: response to cholesterol; cholesterol biosynthetic process; isopentenyl diphosphate biosynthetic process, mevalonate pathway
Cellular component: cytosol; peroxisome
Component: cell part; intracellular part; cytoplasm
Function: catalytic activity; transferase activity; transferase activity, transferring phosphorus-containing groups; kinase activity; phosphomevalonate kinase activity
Molecular function: ATP binding; phosphomevalonate kinase activity
Process: metabolic process; small molecule metabolic process; alcohol metabolic process; sterol metabolic process; cholesterol metabolic process; cholesterol biosynthetic process

References:
PMID 15489334, PMID 9392419, PMID 8663599, PMID 10191291, PMID 16519518, PMID 17902708, PMID 18618710